Organism: Homo sapiens
Source: DIANA-TarBase

Experimentally supported targets (52):
- ACOX1 (acyl-CoA oxidase 1)
- ANAPC5 (anaphase promoting complex subunit 5)
- ANKRD13C (ankyrin repeat domain 13C)
- AP1S2 (adaptor related protein complex 1 subunit sigma 2)
- ATP6V1G1 (ATPase H+ transporting V1 subunit G1)
- B2M (beta-2-microglobulin)
- CASP3 (caspase 3)
- CCND2 (cyclin D2)
- CCT2 (chaperonin containing TCP1 subunit 2)
- CDK6 (cyclin dependent kinase 6)
- CLDN12 (claudin 12)
- CNR2 (cannabinoid receptor 2)
- DCAF12 (DDB1 and CUL4 associated factor 12)
- DNPH1 (2'-deoxynucleoside 5'-phosphate N-hydrolase 1)
- DYNC1LI2 (dynein cytoplasmic 1 light intermediate chain 2)
- ERAP1 (endoplasmic reticulum aminopeptidase 1)
- EXO1 (exonuclease 1)
- EXTL2 (exostosin like glycosyltransferase 2)
- FECH (ferrochelatase)
- GTF3C4 (general transcription factor IIIC subunit 4)
- INTS6 (integrator complex subunit 6)
- LACC1 (laccase domain multifunctional purine nucleosidase 1)
- MCL1 (MCL1 apoptosis regulator, BCL2 family member)
- MDM4 (MDM4 regulator of p53)
- MKI67 (marker of proliferation Ki-67)
- MMD (monocyte to macrophage differentiation associated)
- NCOA1 (nuclear receptor coactivator 1)
- NUSAP1 (nucleolar and spindle associated protein 1)
- PEAK1 (pseudopodium enriched atypical kinase 1)
- PEG10 (paternally expressed 10)
- PGRMC1 (progesterone receptor membrane component 1)
- PHLPP2 (PH domain and leucine rich repeat protein phosphatase 2)
- PIAS1 (protein inhibitor of activated STAT 1)
- PPM1A (protein phosphatase, Mg2+/Mn2+ dependent 1A)
- PPP3CA (protein phosphatase 3 catalytic subunit alpha)
- RICTOR (RPTOR independent companion of MTOR complex 2)
- SAMD5 (sterile alpha motif domain containing 5)
- SCAMP1 (secretory carrier membrane protein 1)
- SLK (STE20 like kinase)
- STK4 (serine/threonine kinase 4)
- TET2 (tet methylcytosine dioxygenase 2)
- TMEM65 (transmembrane protein 65)
- TMPO (thymopoietin)
- TNRC6B (trinucleotide repeat containing adaptor 6B)
- USP6NL (USP6 N-terminal like)
- USP9X (ubiquitin specific peptidase 9 X-linked)
- VAPA (VAMP associated protein A)
- WDR45B (WD repeat domain 45B)
- ZBTB10 (zinc finger and BTB domain containing 10)
- ZFAND5 (zinc finger AN1-type containing 5)
- ZNF451 (zinc finger protein 451)
- ZNF592 (zinc finger protein 592)

microRNA: hsa-miR-3653-3p
